Rilp (MGI:MGI:2144271)
Organism: Mus musculus
Type: Gene Ontology causal activity model

Annotated activities:
- Rilp has protein binding; input Rab34 [physical interaction: PMID 22275436]
- Rilp has protein binding; input Rab7 [physical interaction: PMID 22275436]
- Rilp has protein binding; input Mreg [physical interaction: PMID 22275436]
Other statements:
- Rilp (located in mitochondrion) [high throughput direct assay: PMID 18614015]
- Rilp (part of protein-containing complex) [direct assay: PMID 22275436]